sulfite oxidation IV

1 reaction in ModelSEED biochemistry, ordered through shared intermediates.

1. Sulfite:oxygen oxidoreductase (rxn00383): H2O + O2 + Sulfite => H2O2 + Sulfate + H+. EC 1.8.3.1

Classes: Sulfite Oxidation; L-methionine Degradation; Sulfide Oxidation; Sulfur Compound Metabolism; Inorganic Nutrient Metabolism; Proteinogenic Amino Acid Degradation; Amino Acid Degradation; Degradation/Utilization/Assimilation

Contained in: sulfide oxidation IV (metazoa); superpathway of L-methionine salvage and degradation